EC 5.4.2.4: Bisphosphoglycerate mutase (BRENDA)
Reaction: 3-phospho-D-glyceroyl phosphate = 2,3-bisphospho-D-glycerate
Class: Isomerases > Intramolecular transferases > Phosphotransferases (phosphomutases)
Synonyms: Phosphomutase, glycerate (phosphoglycerate cofactor), Diphosphoglycerate mutase, Glycerate phosphomutase, Bisphosphoglyceromutase, Biphosphoglycerate synthase, Diphosphoglyceric mutase, 2,3-Diphosphoglycerate mutase, 2,3-Bisphosphoglycerate mutase, 2,3-Diphosphoglyceromutase, Diphosphoglyceromutase, EC 2.7.5.4, BPGM, 2,3-Diphosphoglycerate synthase, DPGM, BPG-dependent PGAM, 2,3-bisphosphoglycerate mutase, erythrocyte, 2,3-bisphosphoglycerate synthase, bisphosphoglycerate mutase, 2,3 bisphosphoglycerate mutase, BPGAM, BPG synthase
KEGG pathways: Biosynthesis of secondary metabolites; Glycolysis / Gluconeogenesis; Glyoxylate and dicarboxylate metabolism
MetaCyc pathways: Rapoport-Luebering glycolytic shunt; photorespiration I; photorespiration II; photorespiration III
BRENDA pathways: degradation of pentoses

Protein in Homo sapiens: studied in [Rose 1980, Ikura 1978, Hass 1976, Ravel 1997, Calcin 1990, Garel 1990, Garel 1989, Rosa 1989, Rosa 1988, Cherfils 1991, Rose 1973a, Rose 1973b, McPherson 1976, Sasaki 1975, Rose 1975, Kappel 1976, Ikura 1976, Rosa 1983, Joulin 1986, Fujita 1998, Hoyer 2004, Bertrand 2012, Chu 2014, Oslund 2017]; BPGM (P07738) [Wang 2004, Wang 2006, Patterson 2010]
Reaction and mechanism in Homo sapiens: 3-phospho-D-glyceroyl phosphate = 2,3-bisphospho-D-glycerate (mechanism) [Rose 1980]
Natural substrates and products in Homo sapiens: 2,3-Diphosphoglycerate -> ? (in red blood cells 2,3-diphosphoglycerate is the main allosteric effector of hemoglobin, shifting the equilibrium between the oxy and deoxy conformations of hemoglobin preferentially stabilizing the unliganded form. 2,3-Diphosphoglycerate also promotes the polymerization of deoxyhemoglobin in sickle cell disease) [Ravel 1997]; 2,3-Diphosphoglycerate -> ? (multifunctional enzyme for synthesis and degradation of 2,3-diphosphoglycerte, additional activities are diphosphoglycerate phosphatase and phosphoglycerate mutase) [Garel 1990]; 3-phospho-D-glyceroyl phosphate -> 2,3-bisphospho-D-glycerate (BPGM plays a pivotal role in the dissociation of oxygen from hemoglobin via 2,3-bisphospho-D-glycerate) [Fujita 1998]; 3-phospho-D-glyceroyl phosphate -> 2,3-bisphospho-D-glycerate [Hoyer 2004, Wang 2004, Bertrand 2012, Chu 2014, Oslund 2017]
Substrates and products in Homo sapiens: 1,3-Diphosphoglycerate -> 2,3-Diphosphoglycerate (the enzyme has additional activities of EC 5.4.2.1(phosphoglycerate mutase) and EC 3.1.3.13 (bisphosphoglycerate phosphatase)) [Ikura 1978, Ravel 1997, Calcin 1990, Garel 1990, Garel 1989, Rosa 1989, Rosa 1983]; 1,3-Diphosphoglycerate -> 2,3-Diphosphoglycerate (multifunctional enzyme for synthesis and degradation of 2,3-diphosphoglycerate) [Ravel 1997, Calcin 1990, Garel 1990, Garel 1989]; 1,3-Diphosphoglycerate -> 2,3-Diphosphoglycerate [Rose 1973a, Rose 1973b, Sasaki 1975, Rose 1975, Patterson 2010]; 3-phospho-D-glyceroyl phosphate -> 2,3-bisphospho-D-glycerate [Fujita 1998]
Metals and ions in Homo sapiens: phosphoprotein, 1 mol per mol of subunit covalently bound, phosphoryl-group stable at alkaline pH, but liberated from the denatured protein at acidic pH [Rose 1973a]
Inhibitors (-) in Homo sapiens: 2,4,6-Trinitrobenzenesulfonate [Ikura 1978]; iodoacetamide (60% inhibition, protection by 2,3-diphosphoglycerate; protection by 2,3-diphosphoglycerate, or 3-phosphoglycerate, or 2-phosphoglycerate) [Rosa 1988]; N-ethylmaleimide (protection by 2,3-diphosphoglycerate, not by 3-phosphoglycerate or 2-phosphoglycerate) [Rosa 1988]; CH3COO- [Rose 1973b]; Cl- [Rose 1973b]; SO42- [Rose 1973b]; 2-Phosphoglycolate [Sasaki 1975]; NaHSO3 [Sasaki 1975]; potassium phosphate [Sasaki 1975]; 2,4,6-Trinitrobenzenesulfonate (amino-specific reagent, protection by 2,3-diphosphoglycerate or 1,3-diphosphoglycerate) [Ikura 1976]; N-ethylmaleimide [Rosa 1983]
KM in Homo sapiens: kinetic parameters [Rose 1980]; 0.182 mM for 2,3-diphosphoglycerate (mutant S23G) [Ravel 1997]; 0.281 mM for 2,3-diphosphoglycerate (mutant C22S) [Ravel 1997]; 0.3 mM for 2,3-diphosphoglycerate (wild-type) [Ravel 1997]; 0.583 mM for 2,3-diphosphoglycerate (mutant C22T) [Ravel 1997]; 0.11 mM for 2,3-diphosphoglycerate [Calcin 1990]; 0.0007 mM for 1,3-diphosphoglycerate (pH 7.8) [Rose 1973b]; 0.0031 mM for 1,3-diphosphoglycerate (pH 7.2) [Rose 1973b]; 0.0036 mM for 1,3-diphosphoglycerate (pH 6.8) [Rose 1973b]; 0.0094 mM for 2,3-diphosphoglycerate (peak II enzyme) [Sasaki 1975]; 0.0096 mM for 2,3-diphosphoglycerate (peak I enzyme) [Sasaki 1975]; 0.0222 mM for 2,3-diphosphoglycerate (peak III enzyme) [Sasaki 1975]; 0.0005 mM for 1,3-diphosphoglycerate (pH 7.5, low salt concentration) [Rose 1975]; 0.003 mM for 1,3-diphosphoglycerate (pH 7.2, 0.1 M KCl) [Rose 1975]
kcat in Homo sapiens: 0.0037 s-1 for 2,3-diphosphoglycerate (wild-type) [Ravel 1997]; 0.00623 s-1 for 2,3-diphosphoglycerate (mutant C22S) [Ravel 1997]; 0.00845 s-1 for 2,3-diphosphoglycerate (mutant S23G) [Ravel 1997]; 0.152 s-1 for 2,3-diphosphoglycerate (mutant C22T) [Ravel 1997]
Specific activity in Homo sapiens: 9.78 µmol/min/mg [Sasaki 1975]; 10.1 µmol/min/mg [Rose 1975]; 5.61 µmol/min/mg [Kappel 1976]; 15 µmol/min/mg (BPMG purified from diabetic patients) [Fujita 1998]
Function in Homo sapiens: metabolism (NO may suppress 2,3-bisphospho-D-glycerate production by (1) inhibiting glyceraldehyde-3-phosphate dehydrogenase, the most critical glycolytic enzyme for the bioavailability of 1,3-bisphosphoglycerate, and to a lesser extent by (2) associated pH changes in the deoxy-hemoglobin-catalyzed depletion of nitrite, a metabolic reservoir of NO) [Bertrand 2012]; physiological function (the enzyme is responsible for biosynthesis of 2,3-bisphospho-D-glycerate, which is an enhancer of oxygen off-loading from hemoglobin. It is very sensitive to changes in glycolytic rates because its synthesis by BPG synthase is dependent on the availability of the glycolytic intermediate 1,3-bisphosphoglycerate, metabolic enzyme regulation, overview) [Bertrand 2012]; metabolism (the main activity of the enzyme is synthase (EC 5.4.2.4), converting 1,3-bisphosphoglycerate to 2,3-bisphosphoglycerate. The second activity is mutase (phosphoglycerate mutase, EC 5.4.2.1), catalyzing the interconversion between 2-phosphoglycerate and 3-phosphoglycerate. The third activity is phosphatase (S-succinylglutathione hydrolase, EC 3.1.3.13), hydrolyzing 2,3-bisphosphoglycerate to 3-phosphoglycerate or 2-phosphoglycerate and phosphate) [Chu 2014]; proposed mechanisms for the phosphatase and the synthase reactions involving residues His11 and Glu89 [Chu 2014]; physiological function (bisphosphoglycerate mutase is a multi-activity enzyme. Its main function is to synthesize the 2,3-bisphosphoglycerate, the allosteric effector of hemoglobin, the enzyme regulates 2,3-bisphosphoglycerate levels, quantum mechanics/molecular mechanics simulations based on the metadynamics and umbrella sampling simulations, detailed overview) [Chu 2014]; malfunction (enzyme deletion disrupts PGAM1 activity and results in higher serine de novo synthesis flux) [Oslund 2017]; metabolism (the enzyme primarily impacts 3-phosphoglycerate concentration and thereby serine pathway flux) [Oslund 2017]
Source tissue in Homo sapiens: erythrocyte [Rose 1980, Ikura 1978, Hass 1976, Ravel 1997, Calcin 1990, Garel 1990, Garel 1989, Rosa 1989, Rosa 1988, Cherfils 1991, Rose 1973a, Rose 1973b, McPherson 1976, Sasaki 1975, Rose 1975, Kappel 1976, Ikura 1976, Rosa 1983, Joulin 1986, Wang 2006, Patterson 2010, Bertrand 2012, Chu 2014]; leukocyte [Hoyer 2004]; placenta [Chu 2014]; 4T1 cell [Oslund 2017]; A-431 cell [Oslund 2017]; HEK-293T cell [Oslund 2017]; HeLa cell [Oslund 2017]; U2-OS cell [Oslund 2017]
Post-translational modification in Homo sapiens: glycoprotein (glycosylation at L158 leads to inactivation in diabetic patients) [Fujita 1998]
Variants in Homo sapiens: construction of variants by site directed mutagenesis replacing Ser23 and Cys22 [Ravel 1997]; E89G (construction of mutants with shortened chains and a mutant with Arg89Gly or Arg89Ser) [Garel 1990]; a minimal deletion of 7 amino acids from the C-terminus completely abolishes all catalytic activities [Garel 1989]
Subunits in Homo sapiens: dimer (2 * 27200, SDS-PAGE) [Hass 1976]; dimer (2 * 32000, SDS-PAGE) [Rose 1973a, Rose 1975]; dimer (2 * 29000, SDS-PAGE) [Sasaki 1975]; dimer (2 * 26500, SDS-PAGE) [Kappel 1976]; dimer (2 * 30000, crystal structure, SDS-PAGE) [Wang 2004]
Molecular weight in Homo sapiens: 27200 Da (2 * 27200, SDS-PAGE) [Hass 1976]; 54000 Da (gel filtration) [Hass 1976]; 32000 Da (2 * 32000, SDS-PAGE) [Rose 1973a, Rose 1975]; 60000 Da (gel filtration) [Rose 1973a, Sasaki 1975, Rose 1975]; 29000 Da (2 * 29000, SDS-PAGE) [Sasaki 1975]; 63000 Da (sedimentation equilibrium centrifugation) [Sasaki 1975]; 26500 Da (2 * 26500, SDS-PAGE) [Kappel 1976]; 56500 Da (gel filtration, sedimentation equilibrium centrifugation) [Kappel 1976]; 30000 Da (SDS-PAGE, mass spectrometry) [Wang 2004]
Thermal stability in Homo sapiens: 55 °C (stable for 60 min) [Calcin 1990]; 55 °C (mutant Arg89Cys unstable, protection by 0.5 mM 2,3-diphosphoglycerate or, to a lesser degree by 4 mM 3-phosphoglycerate or 2-phosphoglycerate) [Rosa 1989]; 45 °C (peak II enzyme stable, peak I and peak III enzyme 46% and 80% loss of activity in 10 min, respectively) [Sasaki 1975]; 55 °C (30 min stable) [Rosa 1983]
Storage in Homo sapiens: -80°C, sodium phosphate buffer, 20% glycerol [Ravel 1997]; -80°C stable for up to 1 month [Calcin 1990]; -20°C, concentrated solutions or 4°C, 5 mM glycylglycine, pH 7.5, 0.5 mM EDTA, 2.5 mg/ml bovine serum albumin, 2 months, 30% loss of activity [Rose 1975]
Crystal structure in Homo sapiens: preliminary x-ray diffraction data [Cherfils 1991]; 2.5 A, crystals have a rod-shaped morphology [Wang 2004]; co-crystallized with 2,3-bisphosphoglycerate. Enzyme conformation continuously changes during the different states of the reaction with in line phosphoryl transfer mechanism [Wang 2006]; hanging drop vapor diffusion method, using 18-22% (w/v) PEG 6K, 100 mM HEPES pH 6.8-7.2, at 17°C [Patterson 2010]
Cloning in Homo sapiens: expression of wild-type and mutants in Escherichia coli [Ravel 1997]; expression in Escherichia coli [Calcin 1990, Garel 1990, Garel 1989, Rosa 1989, Fujita 1998, Wang 2004]; expressed in Escherichia coli BL21(DE3) cells [Patterson 2010]
Purification in Homo sapiens: expressed in Escherichia coli [Calcin 1990]; mutant Arg89Cys [Rosa 1989]; copurification of EC 5.4.2.1 (phosphoglycerate mutase) and EC 3.1.3.13 (bisphosphoglycerate phosphatase), three activities in one enzyme protein [Sasaki 1975, Kappel 1976, Rosa 1983]; no bisphosphoglycerate phosphatase activity [Rose 1975]; purified from erythrocytes of diabetic patients [Fujita 1998]; Ni-Speharose column chromatography [Patterson 2010]
Application in Homo sapiens: medicine (BPGM deficiency can cause erythrocytosis) [Hoyer 2004]
Names used in Homo sapiens: BPGM [Fujita 1998, Hoyer 2004, Wang 2004, Chu 2014, Oslund 2017]; bisphosphoglycerate mutase [Hoyer 2004, Wang 2004, Patterson 2010]; BPGAM (a trifunctional enzyme that possesses mutase, synthase and phosphatase activities) [Patterson 2010]; BPG synthase [Bertrand 2012]

Protein in Gallus gallus: studied in [Harkness 1977]
Substrates and products in Gallus gallus: 1,3-Diphosphoglycerate -> 2,3-Diphosphoglycerate (the enzyme has additional activities of EC 5.4.2.1(phosphoglycerate mutase) and EC 3.1.3.13 (bisphosphoglycerate phosphatase)) [Harkness 1977]
Metals and ions in Gallus gallus: Na2S2O4 (stimulation) [Harkness 1977]; NaHSO3 (stimulation) [Harkness 1977]
Activators (+) in Gallus gallus: 2-Phosphoglycolate (0.02 mM activates) [Harkness 1977]; phosphoenolpyruvate (stimulation) [Harkness 1977]
Inhibitors (-) in Gallus gallus: 2-phosphoglycerate [Harkness 1977]; 3-phosphoglycerate [Harkness 1977]; diphosphate [Harkness 1977]; phytic acid (i.e. inositol hexaphosphate) [Harkness 1977]
KM in Gallus gallus: 0.0024 mM for 2,3-diphosphoglycerate (presence of activator 2-phosphoglycolate) [Harkness 1977]; 0.0028 mM for 2,3-diphosphoglycerate (absence of activator 2-phosphoglycolate) [Harkness 1977]
Specific activity in Gallus gallus: 0.56 µmol/min/mg [Harkness 1977]
Source tissue in Gallus gallus: erythrocyte (embryonic) [Harkness 1977]
pH optimum in Gallus gallus: 7 [Harkness 1977]
Purification in Gallus gallus: copurification of EC 5.4.2.1 (phosphoglycerate mutase) and EC 3.1.3.13 (bisphosphoglycerate phosphatase), three activities in one enzyme protein [Harkness 1977]

Protein in Equus caballus: studied in [Rose 1976]
Substrates and products in Equus caballus: 1,3-Diphosphoglycerate -> 2,3-Diphosphoglycerate [Rose 1976]
Activators (+) in Equus caballus: 2-phosphoglycerate (required, can be substituted by 3-phosphoglycerate) [Rose 1976]; 3-phosphoglycerate (required, can be substituted by 2-phosphoglycerate) [Rose 1976]
Inhibitors (-) in Equus caballus: 2,3-diphosphoglycerate (product inhibition) [Rose 1976]
kcat in Equus caballus: 3.6 s-1 for 1,3-diphosphoglycerate (4°C) [Rose 1976]; 12.5 s-1 for 1,3-diphosphoglycerate (25°C) [Rose 1976]; 23.4 s-1 for 1,3-diphosphoglycerate (37°C) [Rose 1976]
Source tissue in Equus caballus: erythrocyte [Rose 1976]
Storage in Equus caballus: -80°C, precipitated with ammonium sulfate, 3 months stable [Rose 1976]
Purification in Equus caballus: copurification of EC 5.4.2.1 (phosphoglycerate mutase) and EC 3.1.3.13 (bisphosphoglycerate phosphatase), three activities in one enzyme protein [Rose 1976]

Protein in Saccharomyces cerevisiae: studied in [Sasaki 1976, Utsumi 1977]
Substrates and products in Saccharomyces cerevisiae: 1,3-Diphosphoglycerate -> 2,3-Diphosphoglycerate [Sasaki 1976, Utsumi 1977]
Inhibitors (-) in Saccharomyces cerevisiae: 2,4,6-Trinitrobenzenesulfonate [Sasaki 1976]
Subunits in Saccharomyces cerevisiae: tetramer (4 * 28000, SDS-PAGE) [Sasaki 1976]
Molecular weight in Saccharomyces cerevisiae: 28000 Da (4 * 28000, SDS-PAGE) [Sasaki 1976]; 120000 Da (ultracentrifugation, cyanogen bromide cleavage, tryptic digestion) [Sasaki 1976]
Purification in Saccharomyces cerevisiae: copurification of EC 5.4.2.1 (phosphoglycerate mutase) and EC 3.1.3.13 (bisphosphoglycerate phosphatase), three activities in one enzyme protein [Sasaki 1976]

Protein in Mus musculus: studied in [Gu 2009]
Natural substrates and products in Mus musculus: 3-phospho-D-glyceroyl phosphate -> 2,3-bisphospho-D-glycerate [Gu 2009]
Expression in Mus musculus: down-regulated (expression is about one third lower in placentae of insulin-like growth factor II heterozygote knockout mice compared to wild type) [Gu 2009]
Source tissue in Mus musculus: placenta [Gu 2009]; trophoblast (placental labyrinthine trophoblast, located at the maternal-placental interface) [Gu 2009]
Names used in Mus musculus: 2,3 bisphosphoglycerate mutase [Gu 2009]; BPGM [Gu 2009]

References:
[Rose 1980] Rose, Z.B. The enzymology of 2,3-bisphosphoglycerate (1980), Adv. Enzymol. Relat. Areas Mol. Biol., 51, 211-253.
[Ikura 1978] Ikura, K.; Narita, H.; Sasaki, R.; Chiba, H. Immunochemical and enzymatic properties of bisphosphoglyceromutase/phosphatase and phosphoglyceromutase from human erythrocytes (1978), Eur. J. Biochem., 89, 23-31.
[Hass 1976] Hass, L.F.; Sheibley, R.H.; Kappel, W.K.; Miller, K.B. A comparison of some of the physical and chemical properties of the phosphoglycerate mutases from human erythrocytes (1976), Biochem. Biophys. Res. Commun., 72, 976-983.
[Sasaki 1976] Sasaki, R.; Utsumi, S.; Sugimoto, E.; Chiba, H. Subunit structure and multifunctional properties of yeast phosphoglyceromutase (1976), Eur. J. Biochem., 66, 523-533.
[Ravel 1997] Ravel, P.; Craescus, C.T.; Arous, N.; Rosa, J.; Garel, M.C. Critical Role of Human bisphosphoglycerate mutase Cys22 in the phosphatase activator-binding site (1997), J. Biol. Chem., 272, 14045-14050.
[Calcin 1990] Calcin, M.C.; Blouquit, Y.; Garel, M.C.; Cohen-Solal, M.; Rosa, J.; Rosa, R. Human bisphosphogycerate mutase expressed in E. coli: purification, characterization and structure studies (1990), Biochimie, 72, 337-343.
[Garel 1990] Garel, M.C.; Lemarchandel, M.O.; Prehu, M.O.; Calvin, M.C.; Arous, N.; Rosa, R.; Rosa, J. Natural and artificial mutants of the human 2,3-bisphosphoglycerate as a tool for the evaluation of structure-function relationship (1990), Biomed. Biochim. Acta, 49, 166-171.
[Garel 1989] Garel, M.C.; Joulin, V.; Le Boulch, P.; Calvin, M.C.; Prehu, M.O.; Arous, N.; Longin, R.; Rosa, R.; Rosa, J.; Cohen-Solal, M. Human bisphosphglycerate mutase. Expression in Escherichia coli and use of site-directed mutagenesis in the evaluation of the role of the carboxyl-terminal region in the enzymatic mechanism (1989), J. Biol. Chem., 264, 18966-18972.
[Rosa 1989] Rosa, R.; Blouquit, Y.; Calvin, M.C.; Prome, D.; Prome, J.C.; Rosa, J. Isolation, characterization, and structure of a mutant 89 ARG->Cys bisphosphoglycerate mutase. Implication of the active site in the mutation (1989), J. Biol. Chem., 264, 7837-7843.
[Rosa 1988] Rosa, R.; Calvin, M.C. Comparative effects of two sulfhydryl reagents on the activities of a multifunctional red cell enzyme: bisphosphoglycerate mutase (1988), Biochem. Biophys. Res. Commun., 153, 945-951.
[Cherfils 1991] Cherfils, J.; Rosa, R.; Garel, M.C.; Calvin, M.C.; Rosa, J.; Janin, J. Crystallization and preliminary X-ray diffraction studies of the human erythrocyte bisphosphoglycerate mutase (1991), J. Mol. Biol., 20, 269-270.
[Rose 1973a] Rose, Z.B.; Whalen, R.G. The phosphorylation of diphosphoglycerate mutase (1973), J. Biol. Chem., 248, 1513-1519.
[Rose 1973b] Rose, Z.B. Effects of salt and pH on the rate of erythrocyte diphosphoglycerate mutase (1973), Arch. Biochem. Biophys., 158, 903-910.
[McPherson 1976] McPherson, A. Crystallization of proteins from polyethylene glycol (1976), J. Biol. Chem., 251, 6300-6303.
[Harkness 1977] Harkness, D.R.; Isaacks, R.E.; Roth, S.C. Purification and properties of 2,3-bisphosphoglycerate phosphatase-mutase from erythrocytes of day-old chicks (1977), Eur. J. Biochem., 78, 343-351.
[Sasaki 1975] Sasaki, R.; Ikura, K.; Sugimoto, E.; Chiba, H. Purification of bisphosphoglyceromutase, 2,3-bisphosphoglycerate phosphatase and phosphoglyceromutase from human erthrocytes. Three enzyme activities in one protein (1975), Eur. J. Biochem., 50, 581-593.
[Rose 1975] Rose, Z.B. 2,3-Diphosphoglycerate mutase from human erythrocytes (1975), Methods Enzymol., 42C, 450-454.
[Kappel 1976] Kappel, W.K.; Hass, L.F. The isolation and partial characterization of diphosphoglycerate mutase from human erythrocytes (1976), Biochemistry, 15, 290-295.
[Ikura 1976] Ikura, K.; Sasaki, R.; Narita, H.; Sugimoto, E.; Chiba, H. Multifunctional enzyme, bisphosphoglyceromutase/2,3-bisphosphoglycerate phosphatase/phosphoglyceromutase, from human erythrocytes. Evidence for a common active site (1976), Eur. J. Biochem., 66, 515-522.
[Rose 1976] Rose, Z.B.; Dube, S. The purification and kinetic properties of bisphosphoglycerate synthase from horse red blood cells (1976), Arch. Biochem. Biophys., 177, 284-292.
[Utsumi 1977] Utsumi, S.; Yano, Y.; Sasaki, R.; Chiba, H. Interaction of yeast phosphoglyceromutase with nucleotides (1977), Agric. Biol. Chem., 41, 1852-1862.
[Rosa 1983] Rosa, R.; Prehu, M.O.; Albrecht-Ellmer, K.; Calvin, M.C. Partial characterization of the inactive mutant form of human red cell bisphosphoglyceromutase and comparison with an alkylated form (1983), Biochim. Biophys. Acta, 742, 243-249.
[Joulin 1986] Joulin, V.; Peduzzi, J.; Romeo, P.H.; Rosa, R.; Valentin, C.; Dubart, A.; Lapeyre, B.; Blouquit, Y.; Garel, M.C.; Goossens, M.; Rosa, J.; Cohen-Solal, M. Molecular cloning and sequencing of the human erythrocyte 2,3-bisphosphoglycerate mutase cDNA: revised amino acid sequence (1986), EMBO J., 5, 2275-2283.
[Fujita 1998] Fujita, T.; Suzuki, K.; Tada, T.; Yoshihara, Y.; Hamaoka, R.; Uchida, K.; Matuo, Y.; Sasaki, T.; Hanafusa, T.; Taniguchi, N. Human erythrocyte bisphosphoglycerate mutase: inactivation by glycation in vivo and in vitro (1998), J. Biochem., 124, 1237-1244.
[Hoyer 2004] Hoyer, J.D.; Allen, S.L.; Beutler, E.; Kubik, K.; West, C.; Fairbanks, V.F. Erythrocytosis due to bisphosphoglycerate mutase deficiency with concurrent glucose-6-phosphate dehydrogenase (G-6-PD) deficiency (2004), Am. J. Hematol., 75, 205-208.
[Wang 2004] Wang, Y.; Wei, Z.; Bian, Q.; Cheng, Z.; Wan, M.; Liu, L.; Gong, W. Crystal structure of human bisphosphoglycerate mutase (2004), J. Biol. Chem., 279, 39132-39138.
[Wang 2006] Wang, Y.; Liu, L.; Wei, Z.; Cheng, Z.; Lin, Y.; Gong, W. Seeing the process of histidine phosphorylation in human bisphosphoglycerate mutase (2006), J. Biol. Chem., 281, 39642-39648.
[Gu 2009] Gu, M.; Pritlove, D.C.; Boyd, C.A.; Vatish, M. Placental expression of 2,3 bisphosphoglycerate mutase in IGF-II knock out mouse: correlation ofcirculating maternal 2,3 bisphosphoglycerate and fetal growth (2009), Placenta, 30, 919-922.
[Patterson 2010] Patterson, A.; Price, N.C.; Nairn, J. Unliganded structure of human bisphosphoglycerate mutase reveals side-chain movements induced by ligand binding (2010), Acta Crystallogr. Sect. F, 66, 1415-1420.
[Bertrand 2012] Bertrand, R. Nitric oxide-mediated suppression of 2,3-bisphosphoglycerate synthesis: therapeutic relevance for environmental hypoxia and sickle cell disease (2012), Med. Hypotheses, 79, 315-318.
[Chu 2014] Chu, W.T.; Zheng, Q.C.; Zhang, H.X. Insights into the phosphatase and the synthase activities of human bisphosphoglycerate mutase: a quantum mechanics/molecular mechanics simulation (2014), Phys. Chem. Chem. Phys., 16, 3946-3954.
[Oslund 2017] Oslund, R.C.; Su, X.; Haugbro, M.; Kee, J.M.; Esposito, M.; David, Y.; Wang, B.; Ge, E.; Perlman, D.H.; Kang, Y.; Muir, T.W.; Rabinowitz, J.D. Bisphosphoglycerate mutase controls serine pathway flux via 3-phosphoglycerate (2017), Nat. Chem. Biol., 13, 1081-1087 .